ITIH2: pathway-derived functional interactions
Reactome functional interaction network. Organism: Homo sapiens.

- ITIH2 acts on and is acted on by [activation, catalysis, same complex, shared input] FAM20C.
- ITIH2 is acted on by [activation] FAM20A.